Organism: Ruegeria sp. (strain TM1040) (Silicibacter sp.)

Sub-pathway: lipid IV(A) from (3R)-3-hydroxytetradecanoyl-[acyl-carrier-protein] and UDP-N-acetyl-alpha-D-glucosamine
Step 6 of 6: Tetraacyldisaccharide 4'-kinase, gene lpxK (TM1040_2642), UniProt Q1GD92, EC 2.7.1.130
  a lipid A disaccharide + ATP = a lipid IVA + ADP + H(+) [RHEA:67840]
  Evidence for the pathway: by sequence model

Pathway: lipid IV(A) biosynthesis (glycolipid biosynthesis) in Ruegeria sp. (strain TM1040) (Silicibacter sp.).
